Autophagy, mitochondria and oxidative stress: cross-talk and redox signalling
Autophagy, mitochondria and oxidative stress: cross-talk and redox signalling. Jisun Lee, et al. Biochem J. 2012 Jan 15;441(Pt 2):523-540. PMC3258656, F3

Mitophagy is the specific degradation of the mitochondria in response to global signals, including starvation and oxidative stress, or specific signals including mitochondrial targeting of signalling proteins or modification of mitochondrial proteins. In yeast, Atg32 is specific for mitophagy by targeting the mitochondria to the autophagosome. In mammalian cells, Nix is involved in mitochondrial clearance during erythrocyte maturation. In response to reduced cellular ATP, AMPK is activated and phosphorylates ULK1 and ULK2 (two Atg1 homologues) to activate both general macroautophagy and mitophagy. Parkinson's disease genes encoding α-synuclein, parkin, PINK1 and DJ-1 are all involved in mitophagy. A decrease in mitochondrial membrane potential (ψm) can be induced by ROS, and by targeting α-synuclein to the mitochondria. This decrease in mitochondrial membrane potential serves as a signal for mitophagy. In addition to a decrease in mitochondrial membrane potential, mitochondrial fission is another signal for mitophagy. PINK1 facilitates parkin targeting to the mitochondria, and ubiquitinates the mitochondrial outer membrane protein VDAC. Ubiquitinated VDAC can be recognized by p62 to initiate mitophagy. DJ-1 senses oxidative stress and serves a parallel pathway to maintain mitochondrial membrane potential and preserve mitochondria from fragmentation. Many of the regulators of mitophagy can be regulated by ROS. For example, α-synuclein is nitrated and, as a consequence, increases its aggregation propensity. Parkin can be sulfonated and S-nitrosated. Drp1 S-nitrosation is also involved in regulation of mitochondrial fission and associated induction of mitophagy.
